Regulon: OPI1 regulon
Organism: Saccharomyces cerevisiae S288c
Source: YEASTRACT+ (part 2 of 2)
Targets: 3595 genes: 5 with DNA binding evidence, 3595 with expression evidence, 5 with both
Sign: positive means that the factor raises the gene's expression
Systematic name: YHL020C
Product: transcriptional regulator OPI1

RHO1, RPO26, MLC2, ECM1, AIM2, GCV3, MYO4, SAW1, FUN14, EFB1, ERP1, UIP3, SFT2, BNA4, ATG8, SSA3, PRS4, PRX1, CMC2, PTH2, PTC3, TOD6, MOH1, RRT1, PRE7,
ERD2, YBL036C, YBL028C, RPL19B, LSM2, POP8, ECM15, UGA2, HHF1, GAL7, OLA1, ETR1, CDS1, RKM3, HMT1, PDX3, ATP3, GIP1, RFS1, YBR053C, YRO2, MRX18, MUM2, TSC3, CNM1,
NRG2, HSP26, ECM8, YBR085C-A, GWT1, SIP4, SMC3, IKS1, LOG1, TDH1, MTR4, UBX6, SDH9, TAD2, KAR2, YCL012C, YCR024C-B, EGO2, MHF2, PCC1, YDR524C-B, YER078W-A, RDN58-2, CMI7, LSO1,
LLP1, HSK3, YLR264C-A, YLR342W-A, YLR361C-A, YML100W-A, GIP2, YMR175W-A, VMA9, AMK1, DGR1, KSH1, YOL155W-A, MIP6, MCO10, YBR072C-A, 15S_RRNa, AAP1, SNR33, SNR62, SUS1, YNCE0013W, YNCO0016W, YNCL0032C, YNCO0011W,
MIN6, YDR524W-C, RUF20, RUF21, COX26, WIP1, MIN7, YCL048W-A, CMI8, DPC13, DPC7, YLR146W-A, YPR170W-B, RDN58-1, YJR107C-A

RNA-seq analysis - WT vs TF Deletion (indirect evidence; Fang 2022, PMID 35417718). Strain CEN.PK. Condition: Yeast cells grown to log phase in YPL medium from 0.1 OD with switch to SL minimal medium for 1h. Transcription factor gene deletion. Genes positively regulated (857):
YMC2, CYC8, RAD16, LYS2, BMT2, CNS1, AMN1, TOS1, SMP1, MET8, PCS60, HIS7, DUT1, TRS20, TAE1, EFM2, RIF1, DUG2, VBA2, SUL1, MAL32, MRC1, KRR1, MIC10, SPB1,
MGR1, YCL042W, GLK1, LSB5, HIS4, RNQ1, HBN1, AGP1, KCC4, LEU2, CIT2, PGK1, HTL1, IMG1, BUD23, RSC6, PWP2, HCM1, SSK22, SOL2, TUP1, ABP1, PHO13, YPD1, SSB1,
HO, CDC13, DTD1, NHP2, TRM8, GGC1, RBS1, PCL9, DLD2, PAR32, UGX2, NRP1, FAP7, CDC9, NOP14, YDL144C, PCL2, YFH1, HEM25, TRM3, NSE4, POL3, DUN1, PMT1, IDP1,
UBC9, TSR1, RAD59, PSA1, SLC1, DBP10, GPD1, NOP1, MCD1, RPL4B, GCV1, DAS2, RPC11, BAP3, TFB5, DNF2, MSH6, GRX3, STE5, RPA14, HOM2, ACL4, YDR209C, AHA1, HEM1,
LYS4, PRP42, FMN1, YDR239C, MET32, CHL4, RKM4, EXG2, MTH1, PHM6, HDA2, ATP5, PRO1, YSP2, YDR344C, PAL1, ESF1, SXM1, UTP5, ADE8, DOT1, YDR444W, UTP6, JIP4, SLD5,
PUF6, PLM2, SAM2, GIN4, GNP1, RBA50, FDC1, YEL077C, RMD6, DLD3, HXT13, FRD1, GLY1, CYC7, MCM3, YEL025C, GTT3, NPP2, MIT1, MNN1, PMI40, NUG1, PAC2, BIM1, ISC1,
EDC2, HOM3, PIC2, FCY2, GPP2, ARG56, RNR1, VTC1, ALD5, ILV1, MET6, IES5, SCS2, DSE1, YER134C, FTR1, PEA2, YER152C, YER158C, CHD1, BMH1, YFL066C, YFL064C, SNZ3, AGP3,
AQY3, ZNF1, RGD2, MOB2, BUD27, FRS2, AUA1, WWM1, DEG1, MIC19, IOC3, CMK1, IGD1, YFR018C, ATG18, HIS2, MET10, QCR6, KGD4, RAI1, MTO1, ADE57, TAN1, VRG4, ARO8,
GCN1, STR3, MND1, ROK1, RAD54, SOH1, SCS3, MET13, PRP43, YGK1, SRM1, TOS8, NUP145, MF(ALPHA)2, DBP3, PYC1, DUO1, TIF4632, DST1, HEM2, SCW11, CWH41, PIB2, ERG4, LEU1,
PMA1, MSB2, DPC29, IMO32, YGR054W, MUP1, ERG25, ADE6, COX18, ART5, UPF3, PAC10, YGR079W, SLX9, PDC6, NOP7, CLB6, MEP1, VSB1, UTP8, LSB1, ENP2, RSR1, GTO1, CYS4,
NSR1, RTS3, CLC1, ERG1, ATF2, TYS1, HGH1, CRH1, HIP1, YCH1, ADE3, SER2, YGR210C, SMI1, PHO81, YHB1, PEX21, SDA1, ENO1, RAD2, MES1, ZUO1, IMA1, MAL11, MAL12,
YRF1-3, CBP2, MUP3, AIM17, OPI1, OTU2, YAP3, LAG1, QCR10, GPA1, ERG11, SOD2, YSC84, THR1, DOG2, FSH1, CIC1, CUP1-1, CUP1-2, RPP1, PAN5, RRP3, TRM5, PCL5, NOP10,
PTC7, RTC3, GAR1, TRA1, CDC12, YHR112C, YHS7, DSE2, DCD1, SKG6, SPO16, RTT107, MPC2, SPC97, YHR173C, ENO2, FMO1, OYE2, GND1, RPN10, PPX1, SCH9, BAT1, YHR214W, YIL177C,
VTH1, SOA1, YIL165C, NIT1, MLP2, AXL2, TMA108, CSM2, FKH1, KGD1, SIM1, LYS12, UTP25, SER33, ARC15, GPP1, MET30, PKP1, RPB3, FAA3, PAN1, SQT1, MET28, YAP5, FLO11,
DAL2, LYS1, NRE1, YIR042C, YJL225C, YJL213W, ECM25, ACO2, SWE1, TOH1, CIS3, LCB3, URA2, RPE1, ASF1, UTP10, PRM10, YJL107C, GSH1, LSB6, RPC17, NOP9, TDH2, MET3, ILV3,
ESS1, TES1, RBH2, URB2, POL32, CYC1, HAM1, MIR1, BUD4, SFC1, ATP2, MET5, HOM6, HIR3, YJR142W, PMT4, SRY1, SAC1, EAP1, MIA40, CNB1, LOT5, EBP2, MCD4, GPM1,
OAC1, RAD27, ABF1, SLD2, HSL1, MIF2, MDH1, TEF4, NUP100, PRI2, SPC42, AIM26, IXR1, MAE1, MRT4, MET14, PRY2, MIC60, RQT4, GCN3, BCH2, SHB17, UTP30, MET1, MSA2,
MTD1, DAD2, PXL1, VBA5, MHT1, MMP1, JLP1, YLL056C, YCT1, ISA1, SSA2, SPA2, YEH1, DRS1, ORC3, NOC3, RLP24, IZH3, AAT2, RAD5, COX12, PDC1, STU2, MLO50, SPT8,
ERG3, SHM2, FRS1, RPL22A, BMT6, PET309, LAM6, SUL2, ICT1, CDC45, REA1, CCW12, HOG1, DIP2, RNH203, CBF5, TFS1, YLR179C, SAM1, TOS4, EMG1, SKG3, PWP1, NOP56, TUB4,
RSA3, UTP13, IFH1, ECM22, YEF3, DBP9, CTS1, GCD7, GSP1, EXG1, YLR302C, MET17, SPH1, TAD3, YLR326W, NMA1, FKS1, DIC1, TAL1, ILV5, GRX8, ELO3, CTF3, SMC6, DUS3,
UTP21, CRN1, IMD3, RPL6B, PHO84, SEC65, CAC2, UTP14, AIM33, ATP18, OGG1, NTE1, YML018C, ADI1, ERG5, YET2, FET3, NAT4, PDS5, CTF18, ISF1, ADH3, CTF13, SNZ1, ILV2,
ADE17, ECM16, RRB1, JLP2, ERG29, FDO1, NDE1, SPT21, ADD37, GCV2, RPL36A, CLN1, ERG2, ERG12, GAS3, GUA1, ERG8, FSH2, FUS2, YHM2, GTO3, RSN1, RRN9, ZDS1, BUL1,
NGL2, MRPL33, HAS1, LCB1, ADE4, ATM1, SCW10, GAS1, ADH6, SNZ2, KRE1, EMW1, RFA2, STB1, KRI1, YPT11, TOS6, TRF5, CLA4, PUS4, RFC3, PCL1, POP3, HCH1, PRM1,
CAF120, MET2, TOF1, POL2, LTO1, ATX1, FOL1, CRS1, ZWF1, BNI4, CSL4, POP1, ADE12, PPN2, SSB2, DUG3, IPI3, PBR1, BNI5, RIA1, DBP2, CYB5, POL1, RPS7B, PMS1,
EOS1, RNH201, SUN4, NOP2, MSG5, COX5A, IDH1, NCE103, HHT2, HHF2, RCM1, HDA1, URK1, YNR014W, SMM1, RCF2, ATP23, SEC12, BUD17, RSM19, LYS9, NOG2, ESF2, BIO3, DSE4,
YNR068C, BSC5, HXT17, AAD15, BDS1, YOL163W, YOL162W, HPF1, DCP1, ARG8, MED7, HRT1, MSB4, MDY2, SHR5, SPO21, MSH2, REX4, BRX1, RIB2, MET22, GPD2, NOP12, RPS15, TOS7,
ESC8, RCL1, CSI2, TOP1, HSP10, HMS1, EXO1, RAT1, CYT1, VPS5, CDC21, PTC5, RKI1, RAS1, RGS2, LEU9, CEX1, TRS33, RGA1, ADE2, IDH2, ELG1, PUP1, MED4, SER1,
MSB1, MRM1, NOC2, ISU2, WTM1, KIN4, PUS7, ENV9, SRL1, CLP1, HRK1, BUD7, RAX1, YOR302W, CPA1, RRG7, SNU66, NOP58, SPS4, TEA1, RPA190, GDH1, FIT3, YRF1-7, SAM3,
ACM1, KEL3, CLN2, BBP1, ATG41, YPL245W, NEW1, GRE1, LEA1, PUS1, NIP7, RKM1, TYW1, CUP9, OYE3, MEX67, SVS1, HHO1, NAN1, FMP30, NOG1, SEN54, MOT1, RPS9A, GCR1,
HTC1, ALD6, LGE1, LEE1, VPS16, SVL3, PHO85, SKS1, CIP1, RQC2, SUT2, RPA135, RLF2, ATP20, HTS1, ARP7, GLN1, VMA13, MSF1, ARO7, ROX1, TKL1, DIB1, RDS3, ISR1,
CLB5, NOC4, ASN1, PIN3, KRE6, MET16, JIP5, CSA1, DPB2, DPM1, RPC82, QCR2, GDH3, BOL3, CLN3, CDC19, SNC1, MYO4, MAK16, PMT2, ATS1, FUN30, NTG1, SYN8, DEP1,
CYS3, NUP60, SEN34, ADE1, YAR066W, YBL113C, ATP1, ALG3, SKT5, CMC2, COR1, ECM13, URA7, YBL028C, NCL1, ACH1, LAA2, ALK2, HTA2, HTB2, HHF1, HHT1, IPP1, YPK3, RPL4A,
EDS1, BAP2, ECM33, RPG1, UBC4, POL30, ARG3, SCP160, PRY1, PRY3, BNA3, HCA4, YPR204W, COQ21, YCL019W, TYC1, YDR034C-D, LYS20, YDR524C-B, IMP21, YFL002W-A, TLC1, YGR027W-A, RUF5-2, SNR11,
RDN58-2, YJR028W, DPI8, MCO6, YKL068W-A, YLR227W-A, YNL277W-A, YOL164W-A, YOR343W-B, YPR137C-A, MNC1, YJL047C-A, 21S_RRNa, YDR210W-B, YDR261C-D, YDR261W-B, YGR161W-A, YGR161W-B, YHR214C-B, YLR410W-B, YMR051C, YNL054W-B, YOR192C-B, YNCP0001C, SCR1,
YDR524W-C, MEO1, RDT1, YER145C-A, RUF5-1, YHR054C-B, YHR052C-B

RNA-seq analysis - WT vs TF Deletion (indirect evidence; Fang 2022, PMID 35417718). Strain CEN.PK. Condition: Yeast cells grown to log phase in YPL medium from 0.1 OD with switch to SL minimal medium for 1h. Transcription factor gene deletion in a Δset2 strain. Genes positively regulated (923):
YMC2, CYC8, LYS2, TKL2, CCZ1, MRPS9, RTC2, TOS1, SMP1, TAF5, MET8, PCS60, TDP1, YBR225W, VVS1, HIS7, SHM1, PAF1, DUG2, APE3, SNF5, VBA2, SUL1, MAL31, MAL32,
MGR1, YCL042W, GLK1, GID7, LSB5, HIS4, RNQ1, HBN1, AGP1, YCP4, YCR006C, ADY2, SYP1, SNT1, RSC6, HCM1, SED4, ATG15, SOL2, PAT1, TUP1, ABP1, FIG2, KIN82, YCR101C,
GUD1, GYP7, HO, HBT1, FMP45, CDC13, GDH2, PRR2, YDL199C, GGC1, ASF2, SEC31, AIR2, UGA3, DHH1, STE7, RPO21, PCL2, YDL124W, SNA4, ATG20, PMT1, ASM4, UBC9, RAD59,
MBP1, PSA1, PRM7, RTK1, GPD1, OSH2, SLX5, MCD1, SOK1, GAL3, SNQ2, RPL4B, RPS11A, BAP3, HEM12, IPT1, TPS2, DNF2, GIS1, STE5, PDS1, KIN1, TAF12, SEC1, SND1,
EBS1, MSS4, YDR222W, HEM1, LYS4, TRS23, VHS1, PAM1, MET32, CTA1, MTH1, SSD1, SUM1, SWA2, YSP2, UBX5, MRP1, PAL1, TRP4, ATO3, EFT2, RVS167, MRP20, PDR15, SIZ1,
CAD1, SNX41, PPZ2, PKH3, UGO1, JIP4, YDR476C, SNF1, VPS72, PKH1, PLM2, PSP1, GIN4, EMI2, STL1, YEL077C, RMD6, DLD3, CAN1, PRB1, AFG1, GLY1, ANP1, MCM3, GTT3,
PMI40, SEC3, BUD25, FAA2, AFG3, ISC1, GPA2, YAT2, ZRG8, YER039C-A, GLN3, SAP1, HOM3, HIS1, ICL1, ARG56, RNR1, ALD5, YER084W, DOT6, MET6, TSC11, RAD51, UBP9, PMD1,
COX15, DDI1, UBP5, SPI1, OXA1, CHD1, BCK2, RPH1, ECM32, AGP3, AQY3, ZNF1, RGD2, MOB2, GAT1, MDJ1, IES1, CDC4, YFH7, GCN20, ROG3, PTR3, MET10, PHO4, RSC8,
RET2, MTO1, ADE57, VRG4, EDC1, MDM34, KIP3, CLG1, SIP2, POX1, ARO8, DSD1, STR3, GTS1, NUP49, RAD54, SUT1, INO80, RRT6, SEC27, CWC23, SOH1, SCS3, NAB2, YGL114W,
TOS8, HSF1, AFT1, SGF73, MRH4, PYC1, SDS23, TIF4632, RIM8, DST1, MIG1, SCW11, PGD1, PIB2, ALK1, LEU1, NMA2, MSB2, IMO32, YGR054W, MUP1, COX18, VHT1, YGR067C, ART5,
PIL1, PDC6, CTT1, GTF1, DAM1, NUP57, MEP1, ASN2, YGR130C, LSB1, GTO1, CYS4, RTS3, TIF4631, PBP1, CRH1, HIP1, PCT1, ADE3, SER2, YAP1802, LSC2, MGA1, HUA1, TAF1,
IMA1, MAL11, MAL12, MUP3, AIM17, OPI1, STE20, YHL005C, MRP4, YSC84, MAS2, THR1, TRM5, PCL5, ERG7, STE12, NAM8, RTC3, MSR1, PAL2, KIC1, YPT35, GGA2, YHR112C, APE4,
YCK1, DSE2, KEL1, PRP8, SPC97, FMO1, ROF1, RGD3, PTH1, MDM31, RPN10, MNL1, SCH9, SKN7, BAT1, YHR214W, IMD2, YHR218W, YIL177C, SOA1, YIL165C, NIT1, POT1, GUT2, RRD1,
MLP2, SSL2, AXL2, VHS2, CSM2, FKH1, ASG1, KGD1, SIM1, POG1, YIL108W, MOB1, SLM1, PRK1, LYS12, SER33, VHR1, YIL055C, PCL7, MET30, PKP1, NOT3, CST6, TIM44, FAA3,
YIA6, AIM21, PAN1, DSN1, MET28, YAP5, DAL81, LYS1, IMA5, YJL213W, OPT1, SWE1, MNN5, MNN11, SWI3, HAL5, YAK1, URA2, SPT10, NCA3, ASF1, PRM10, YJL107C, GSH1, LSB6,
BBC1, MPS3, VTC4, SAG1, MET3, ILV3, TES1, RBH2, RAV1, RAD26, POL32, SSC1, PTK2, ARP3, AIM24, GRR1, BUD4, FIP1, ECM27, CPA2, YJR115W, ENT3, MET5, HOM6, PMT4,
HMS2, YJR154W, JEN1, OXP1, TRP3, UBA1, EAP1, PTK1, HYM1, FAT3, LOT5, NNK1, PIR1, AVT3, PMU1, DGR2, OAC1, SLD2, AAT1, HSL1, YJU2, NUP100, ASK1, MMO1, PHD1,
RGT1, UGP1, IXR1, MAE1, MET14, FOX2, PRY2, TRK2, GLG1, GPT2, MET1, MSA2, ESL2, SKG1, MHT1, MMP1, HSU1, JLP1, YCT1, FRE6, ENT4, PRP19, FRA1, ISA1, POM33,
KNS1, COX19, SSK1, PPR1, IZH3, SED5, AAT2, STU2, SPT8, SHM2, MEF1, LAM6, RAX2, XDJ1, SUL2, IOC2, ICT1, MSL5, YPS1, YPS3, ACE2, SLS1, YLR177W, TFS1, SAM1,
SWI6, TOS4, NCW2, MSS51, CLB4, TUB4, MSC3, ECM22, TOP3, HSP60, YLR302C, MET17, NMA1, VRP1, FKS1, DIC1, ILV5, RSC2, GRX8, CSR1, CTF3, NAM2, SWC7, AFG2, BDF1,
MAG2, CRN1, IMD3, MRPL4, PDP3, YLR464W, RSC9, PHO84, NAB6, ATR1, TAF8, DAT1, ZDS2, TSL1, RPM2, TUB1, DAK1, NTE1, CMP2, SUR7, CAT2, RAD52, YML6, NSE5, CVM2,
YML018C, PSP2, UBX2, PLB2, HXT2, MRPL3, HOF1, MSN2, MCM1, NUP116, STV1, FET3, RIM9, AEP1, MOT3, ISF1, SEG1, YPK2, ILV2, ECM16, GID8, GAT2, MSS11, PAH1, MME1,
ALD3, ALD2, SPT21, GCV2, ICY1, YMR196W, CLN1, PFK2, ESC1, GTO3, GFD1, TPS3, YMR265C, RSN1, DSK2, TDA1, LCB1, ATM1, ADH2, SCW10, UPA2, TGL3, ADH6, FET4, KRE1,
VNX1, HXT14, PFS2, SKP2, STB1, BXI1, TOS6, PCL1, CAF40, CAF120, MET2, LYP1, MRPL17, NRD1, SLA2, ZWF1, SIN4, ELA1, POP1, ALG9, SPS19, YNL194C, DUG3, NPR1, TDA7,
CBK1, YGP1, YCK2, INN1, MPF1, SRV2, YNL134C, ESBP6, NAF1, LEU4, MET4, RPS7B, NST1, EOS1, NIS1, APJ1, MLF3, MSK1, RNH201, LAT1, FKH2, SUN4, AQR1, MTQ1, NCE103,
HHT2, HHF2, ARK1, YNL019C, YNL018C, IDP3, ATO2, VPS27, ABZ1, RSM19, PET494, FPK1, LYS9, POP2, DSE4, YNR068C, BSC5, AAD15, BDS1, YOL163W, YOL162W, ENB1, HPF1, SPT20, PEX11,
ARG8, MDH2, HMI1, PHM7, AVO1, DSC2, THP1, RIB2, MET22, CRT10, MAM3, GPD2, ARG1, GAL11, YAP7, MDM38, TOS7, PLB3, CSI2, SIN3, ROD1, AHC1, HMS1, ASE1, MSA1,
CDC21, TGL5, WHI5, LPX1, TMA46, ECM3, NUP1, CRC1, RGS2, LEU9, AZF1, ADE2, ORT1, VPS17, RUP1, SFL1, ARP8, NFI1, PNS1, DCI1, LAS17, SER1, THI72, MRM1, STE13,
RCN2, HER1, WTM1, KIN4, CLP1, DSE3, HRK1, TPO4, RAX1, YOR302W, CPA1, LDB19, FRT1, SCD5, TEA1, YOR342C, PYK2, PUT4, CIN1, CIR2, HAP5, PIP2, NDD1, NUD1, ALD4,
GDH1, FIT3, FRE5, YPL277C, ACM1, DIP5, YPL264C, YPL261C, BBP1, ATG41, GYP5, YPL247C, USV1, GRE1, FMP40, FLC1, TPK2, TCO89, CUP9, MRPL40, OYE3, MEX67, MLH3, SVS1, KIP2,
HHO1, HOS3, BEM3, CAR1, SYH1, MSD1, FMP30, RLM1, SEC16, BRO1, ALD6, LGE1, LEE1, DIG1, CAM1, NOP4, MET31, PMA2, TRM44, MET12, HST2, CIP1, LSP1, ICL2, HAA1,
SUT2, RLF2, ARP7, GLN1, TIP41, TKL1, OPY2, MRL1, NVJ2, ISR1, THI22, SCD6, NOC4, ASN1, URN1, PIN3, KRE6, SGV1, MET16, NUT2, BSP1, DPB2, SEC23, DPM1, RPC82,
QCR2, ARR3, GDH3, ACS1, GEM1, PTA1, ERV46, CDC24, CLN3, FUN12, FUN19, PMT2, FUN26, CCR4, ATS1, NTG1, SYN8, DEP1, CYS3, VPS8, CDC15, YAR066W, YBL111C, PKC1, RTG3,
ECM21, CDC27, ALG3, PET112, SEF1, SAS3, PIN4, EDE1, ECM13, FUI1, RIB1, PIM1, ACH1, SCT1, ALK2, SLA1, HTA2, HTB2, NTH2, RER2, COQ1, IPP1, KAP104, RPL4A, QDR3,
ZTA1, AKL1, TIP1, BAP2, RPG1, TEC1, POL30, ARG3, TAX4, SCP160, PRY1, PRY3, ARG2, MPM1, MRPL8, LAS21, BNA3, BIT61, ZAP1, MHP1, YPR204W, YCL019W, YDR034C-D, YDR034C-C, YDR098C-B,
YDR261C-C, YDR316W-B, YDR365W-B, YDR365W-A, LYS20, YEL076C-A, YFL002W-A, YGR161C-D, YGR027W-B, YGR038C-A, YGR038C-B, YGR027W-A, YGR109W-B, YHL015W-A, NBL1, YIL082W-A, YJR027W, YJR028W, DPI8, YKL068W-A, LYS21, YLR035C-A, YLR157C-A, YLR227W-A, YML039W,
YML040W, YNL284C-B, YOL103W-B, YOL164W-A, YOL103W-A, YOR343W-B, YPR137C-B, YPR137C-A, YPR158W-A, YDR210C-D, YDR210W-B, YDR261C-D, YFL002W-B, YGR161W-B, YJR029W, YLR410W-B, YMR050C, YMR051C, YNL054W-B, YOR192C-B, YPR158W-B, YBL100W-B, MEO1

RNA-seq analysis - WT vs TF Deletion (indirect evidence; PMID 37440469). Strain BY4741. Condition: Cells were cultured overnight in synthetic complete medium supplemented with 100 μM inositol (SC + INO), diluted to OD600 = 0.1 in 250 mL SC + INO and grown for at least 2 cell cycle divisions (OD600 ∼ 0.4). Transcription factor gene deletion. Genes positively regulated (199):
PHO3, SLI15, RPS9B, YBR242W, TSC10, DUG2, SRO9, GFD2, FUS1, LRG1, TRM8, RPC53, RPS16B, RPP1A, RPL4B, DAS2, RPS11A, MAK21, ALT2, RPP2B, HKR1, RPS17B, MFA1, PUF6, RPL37B,
RPL12A, MTC7, SNU13, ARB1, RPL23B, RPS26B, YER187W, STE2, CDC14, RPL2A, RPL29, COX4, SUT1, RPL9A, RPL1B, RPS2, NAB2, RPL28, RPL7A, AGA2, RPL30, MSB2, RPL26B, ART5, YGR079W,
NOP7, TPO2, RPL24B, QCR9, RPS0A, UPA1, OPI1, RPS20, GPA1, RPL27A, GIC1, DYS1, STE12, FUR1, RPL42B, SKG6, SCH9, IMD2, RPL40A, FKH1, RRT14, SIM1, RPL34B, FAF1, RPL2B,
BAR1, FAA3, OPT1, RPS14B, RPS22A, RPL39, RPL17B, CIS3, FAR1, RPS21B, RRN7, NPA3, RPL43B, RPS4A, STE6, PRS1, RPL17A, CWP2, RPL14A, UTH1, MHT1, MMP1, RPL8B, RPL15A, AFB1,
NFG1, RPS0B, RPL22A, BMT6, RFU1, RPL10, RAX2, REA1, RPS31, RPL37A, RPL38, RPP0, RPS29A, INA1, FPR4, SST2, RPL6A, SML1, IMD4, SUR7, RRN11, RPS18B, NSE5, PLB2, HXT2,
ARG80, UTP15, ASC1, CLN1, GAS3, RPS10B, RPL20A, RSN1, FCP1, SCW10, PSE1, DUG3, YNL190W, MFA2, RPS7B, EOS1, RPL16B, FKH2, SUN4, CPR8, AGA1, NOG2, RPL18A, ZEO1, WSC3,
TRM10, RPS15, RPP2A, ETT1, SGO1, RKI1, SRL1, PAC1, NOP58, SPS4, YOR342C, CIR2, VTS1, RPS12, KEL3, GUP2, NOP53, FRK1, RPL5, MOT1, RPL21B, RMI1, CMR3, YPR027C, CSA1,
RPC82, COX1, AI4, AI5_ALPHA, OLI1, VAR1, SCEI, RPL23A, YBL081W, FUI1, FUS3, ALK2, RPL4A, TEC1, MIS1, YER138C, TLC1, YLR264C-A, YML039W, YOL103W-B, YPR137C-B, 21S_RRNa, SNR75, RPR1

RNA-seq analysis - WT vs TF Deletion (indirect evidence; PMID 37440469). Strain BY4741. Condition: Cells were cultured overnight in synthetic complete medium supplemented with 100 μM inositol (SC + INO), diluted to OD600 = 0.1 in 250 mL SC + INO, treated with 0.1% Methyl methanesulfonate (MMS) for 1 h, and grown for at least 2 cell cycle divisions (OD600 ∼ 0.4). Transcription factor gene deletion. Genes positively regulated (484):
FES1, LYS2, TEF2, RTC2, SSE2, RPS6B, RPS9B, RPL21A, PYC2, HIS7, ARO4, RIB5, CHA1, GLK1, HIS4, ILV6, YCP4, RPS14A, HCM1, SSB1, FMP45, RPL35A, GLT1, CLB3, NOP14,
RDI1, RPL41B, RPP1B, DUN1, RPS16B, RPL13A, RPP1A, RXT3, RPL31A, BDF2, RPS29B, RAD59, GPR1, MCD1, SNQ2, RPL4B, GCV1, RPS11A, LYS14, ARO3, BAP3, RPS13, VTC5, DNF2, CTH1,
HOM2, HMO1, SDH4, GTB1, LYS4, MET32, CHL4, PFU1, ESF1, MOR1, RPP2B, ATO3, EFT2, UBA2, RPL12B, NPL3, RPS17B, ADA2, RPS18A, MFA1, RPL27B, JIP4, RPL37B, PLM2, GIN4,
HSP31, RPL12A, GLY1, CYC7, MTC7, MCM3, GEA2, PMP2, PMI40, YAT2, ZRG8, ARB1, HOM3, HIS1, RPL34A, CEM1, ARG56, RNR1, RPS24A, ILV1, TRP2, RPS8B, BOI2, RPL23B, NSA2,
RPS26B, BEM2, MYG1, CHD1, PAB1, GRX4, TMT1, ECM32, YER188W, RPL22B, HAC1, MET10, RPL2A, RPL29, BNA6, HXK1, VRG4, SPT16, ARO8, MDS3, GCN1, RPS26A, STR3, ATG1, RPL9A,
SEC27, RPL1B, ITC1, RPS2, YGL108C, RPL28, RPL7A, ALG13, YGL039W, RPL24A, RPL30, TRP5, LEU1, STF2, YGR017W, RPS25A, RPL26B, ADE6, ART5, PAC10, RPL11B, CTT1, CLB6, SPT6, RPS23A,
RPL24B, RBG2, YPP1, RPS0A, AZR1, SCW4, IMA1, MUP3, AIM17, OPI1, RPS20, RPL14B, RPL27A, DED81, YHR020W, RPS27B, MYO1, THR1, RRP3, DYS1, PCL5, ERG7, YHR078W, NAM8, RTC3,
RPL42B, RTT107, MPC2, OYE2, RPS4B, MNL1, IMD2, YIL165C, NIT1, RPL40A, PAN6, AXL2, OM45, RPL16A, TAO3, STH1, SIM1, HIS5, SER33, RPS24B, RNR3, GPP1, RPL34B, RPL2B, SNL1,
MNT3, MET28, OPT1, PEX2, RCY1, ACO2, PHO90, ELO1, RPS14B, RPS22A, RPL39, SWE1, RPL17B, ASG7, CIS3, VPS35, RPS21B, NCA3, PRM10, MET3, ILV3, ESS1, GEA1, NPA3, RPL43B,
CPA2, PXP2, RPS5, MNS1, MET5, RPS4A, AAD10, TRP3, MNN4, LOT5, RPL17A, RPS27A, HSL1, CWP2, CWP1, BUD2, SFK1, NFU1, UGP1, SKA1, RPL14A, MET14, YSR3, DYN1, GLG1,
CCP1, MET1, MTD1, RPL40B, MLP1, MHT1, MMP1, RPL8B, SDH2, VPS13, TPO1, SSA2, COX19, DPS1, DRS1, UBR2, RPL15A, RAD5, STU2, RPS0B, SPT8, RPL22A, RPL10, SUL2, CCW12,
RKM5, STM1, RPS31, CBF5, SAM1, NOP56, HRD3, CCC1, RPS28B, SFH1, RPL38, NMA1, RPP0, FKS1, RPL26A, DIC1, IKI3, RPS29A, RPL31B, INA1, TUS1, SEN1, IMD3, RPS1A, RPL6B,
YLR460C, MSC1, ATR1, TSL1, UTP14, RPL6A, RPS1B, SUR7, SRC1, RPS18B, RPS17A, EIS1, PDS5, CTF18, YMR090W, ILV2, ASC1, GAT2, RPL13B, RPS16A, FDO1, GCV2, RPL36A, YMR196W, CLN1,
RPS10B, PEP5, RPL20A, GAD1, HOR7, TIF11, ADH6, YMR321C, YRF1-6, KRI1, RPS19B, RPL18B, TOS6, WSC2, MET2, PIK1, GIS2, ADE12, SSB2, YNL195C, YNL190W, RPS3, RPL42A, YGP1, LEU4,
RPS7B, YNL095C, TOP2, RPL16B, SUN4, AQR1, YDJ1, GCD10, YNL040W, HHT2, HHF2, SIS1, YNR014W, YNR068C, BSC5, RPL25, RPS19A, RPL18A, SKM1, SDD3, IRA2, AVO1, MET22, DDR2, RPS15,
RPP2A, SGT2, SHE4, ETT1, ASE1, RPL3, SGO1, RPS7A, LEU9, ORT1, EFT1, RPS28A, DCS2, RPS30B, SER1, HIS3, ABP140, SRL1, SNF2, YPK9, RPS10A, MBF1, SLY41, NOP58, RPL20B,
PRO2, TEA1, CIR2, PRT1, RPS12, SAM4, DIM1, KEL3, RPL36B, SUI3, USV1, RPL1A, SAR1, PUS1, ETL1, OXR1, NAB3, POS5, MRN1, RPL33A, UME1, RPL5, HHO1, SSE1, RPS6A,
RPL21B, SVL3, LSP1, RPA135, CMR3, RPL43A, TEF1, DIB1, RPL11A, COG4, PIS1, CLB2, RPS23B, MET16, BSP1, CSA1, DPM1, OLI1, SCEI, BDH1, FUN12, GIP4, NTG1, CYS3, SWH1,
RPL32, RPL23A, ILS1, RPS8A, AST1, COR1, YBL029C-A, RPL19B, LSM2, OLA1, YPK3, RPL4A, PDX3, RPS11B, RFS1, PRP6, YBR062C, TIP1, RPL19A, PRY1, GYP6, YCR024C-B, YDR034C-D, SNR19, MIN10,
YGR109W-B, YGR109W-A, YLR264C-A, 21S_RRNa, SUP17, YDR210W-B, RPR1, YDR524W-C, MEO1

RNA-seq analysis - WT vs TF Deletion (indirect evidence; PMID 37440469). Strain BY4741. Condition: Cells were cultured overnight in synthetic complete medium supplemented with 100 μM inositol (SC + INO), diluted to OD600 = 0.1 in 250 mL SC + INO and grown for at least 2 cell cycle divisions (OD600 ∼ 0.4). Transcription factor gene deletion. Genes negatively regulated (517):
YSA1, CBP6, TPS1, AGP2, ATG42, ADH5, RTC2, ARA1, SSE2, EHT1, FZO1, MBA1, FTH1, DUR12, SDS24, OM14, VVS1, RIB5, MIC12, SDH8, SAF1, MRPL27, YBR287W, PHO89, GRX1,
MXR2, HIS4, HBN1, TVS1, ABP1, SOR2, GGC1, UGX2, STF1, CDC48, YDL124W, TMA17, PHO2, NDE2, IDP1, MCH1, KNH1, STP4, RTK1, GPM2, GAL3, GCV1, MIX14, PST2, ARO3,
RSM10, TPI1, PST1, UBC5, FMP16, TPS2, PET100, MRX14, INO2, ECM18, ARO1, SAC6, STB3, SDH4, MSC2, CCC2, OMS1, MRPS28, MRP1, TRP4, GGA1, SEM1, SDH6, IAT4, PDR15,
CAD1, SNX41, PPM1, YDR476C, DIG2, PHO8, ITR1, LCD1, SAM2, SDH7, EMI2, APA2, YEL073C, SIT1, PRB1, YEF1, UBC8, GLC3, FAA2, PRO3, YAT2, CHO1, YER034W, EDC2, SAH1,
ERG28, PIC2, PET117, GPP2, ARG56, ICP55, SER3, MET6, AVT6, MAG1, TMT1, LAM5, FET5, GAT1, GSY1, IGD1, LSB3, HXK1, POX1, TPN1, ARI1, AMS1, MET13, GPG1, SNF4,
HNM1, PKP2, PNC1, PMC1, STF2, UGA1, DPC29, GSC2, YGR035C, NQM1, RME1, VHT1, TWF1, PDC6, SHY1, FHN1, PHB1, GPC1, PTI1, CHO2, RTS3, XKS1, CIR1, PHB2, NAS6,
PHO81, YHB1, YGR237C, KEL2, PEX21, LSC2, SOL4, ENO1, GND2, YOR1, ARN2, ARN1, VMR1, SPO11, AIM17, DUR3, NEM1, STP2, YSC84, ARG4, YHI9, PIH1, PUT2, HTD2, RTC3,
GRE3, APE4, COX23, EPT1, YHR138C, YHR140W, YAP1801, CDC23, ATG7, FMO1, COA1, OM45, HIS5, COX5B, PFK26, XBP1, AVT7, MAM33, BCY1, YIL014C-A, DOT5, AIM21, INA22, DAL3, LYS1,
IRC24, HYR1, GTT1, YPS6, YIR042C, REE1, YJL213W, ATP12, ERG20, TPK1, YJL163C, INO1, SNA3, DAS1, ROQ1, IRC9, YAK1, VTC4, MHO1, TDH2, CAL4, PEX39, TES1, BNA1, OPI3,
MOG1, TMH11, URA8, SOD1, ADO1, CPA2, IBA57, STR2, XPT1, BAT2, SRY1, UBA1, MIA40, PXA2, FAS1, STE3, MRPL38, NNR2, MRP8, MRPL31, CMC1, APE1, YET1, MDM35, ARC19,
CAP1, YKR005C, MRPL13, GAP1, FMP46, MRS4, PAM17, ECM4, VPS501, UBP11, HSU1, UBI4, COX17, LOT6, AAT2, SHM2, ALT1, XDJ1, AHP1, USB1, CKI1, PDC5, TIS11, GID11, YLR152C,
UPS2, TAG1, IDP2, TFS1, PEX13, MSS51, QRI5, HMX1, COA4, CSC1, SYM1, CQD2, HSP60, BOP2, DCS1, ECI1, COQ11, ECM38, HRI1, PEX30, TMA10, YLR345W, CIS1, DIC1, LUG1,
ATG33, ADE13, ARC18, CSR1, PUN1, VPS36, YML131W, COX14, PHO84, ATR1, HUG1, MRPL39, ERG6, YMR007W, PLB1, RSF1, YET2, ARG7, ADH3, YMR085W, SNO1, SNZ1, LAF1, YMR114C, ADE17,
EPO1, ALD2, PAI3, GCV2, SPG5, ICY1, YMR196W, MGL2, COA6, GAD1, GTO3, URA10, AEP2, TDA1, ADE4, YMR315W, SNZ2, ATP11, MRPS18, GOR1, ATX1, SIP3, FOL1, ATG2, LAP3,
PDR16, ADE12, YNL208W, SPS19, NNR1, MRPL19, RHO5, PSD1, YGP1, MEP2, YNL134C, CPT1, NRK1, MRP35, YNL115C, LEU4, AVT4, YNL092W, SWS2, POR1, YIP3, IDH1, PBI2, ATO2, ATG3,
ACC1, ARE2, RSM19, MRX15, LYS9, BIO5, ENB1, FRE7, GRE2, PEX11, MCH4, YOL118C, INO4, YOL107W, COQ3, DUF1, ATG34, ATG19, SDH5, MET22, ARG1, DDR2, RRT8, LDS2, CMK2,
HSP10, PEP12, CUE5, VHS3, YOR062C, ADE2, ORT1, BAG7, IDH2, MRPL23, ATG40, PDR5, ISN1, GSP2, TUF1, HIS3, MCT1, TPO4, HUA2, RDL1, YOR289W, COT1, FAA1, PYK2, HAP5,
PIP2, ALD4, FRE3, FIT2, FIT3, HSP32, ATG41, YPL247C, FAS2, USV1, FMP40, PGC1, MF(ALPHA)1, RTC6, OYE3, SET6, PEP4, ISU1, RNY1, EEB1, SSU1, GLR1, YDC1, VTC3, IRC15,
NCR1, PDH1, HAL1, GLN1, HOS1, TMH18, YPR099C, MRPL51, ASN1, SUE1, CUR1, GPH1, MRP2, ATG13, OPT2, BDH2, BDH1, BOL1, GCV3, CYC3, FRT2, SAW1, ADE1, SRO77, MRP21,
ATG8, PRX1, CMC2, MRPL16, UGA2, ETR1, CDS1, SCO1, QDR3, ZTA1, FMP23, YBR053C, YRO2, MRX18, HSP26, YBR085C-A, ARG3, IML2, YJL070C, YJL068C, MPM1, MRPL8, COA3, ZAP1, LOG1,
TDH1, UBX6, LOH1, ECM19, LYS20, IMP21, YER078W-A, YLR361C-A, GIP2, YNL284C-A, DGR1, MCO10, YHR214C-D, YHR214C-E, YNCE0013W, CMI8, YJR107C-A

RNA-seq analysis - WT vs TF Deletion (indirect evidence; PMID 37440469). Strain BY4741. Condition: Cells were cultured overnight in synthetic complete medium supplemented with 100 μM inositol (SC + INO), diluted to OD600 = 0.1 in 250 mL SC + INO, treated with 0.1% Methyl methanesulfonate (MMS) for 1 h, and grown for at least 2 cell cycle divisions (OD600 ∼ 0.4). Transcription factor gene deletion. Genes negatively regulated (696):
CBP6, MRPL36, ADH5, MRPS9, UBS1, EHT1, FZO1, MBA1, MSI1, FTH1, DUR12, MET8, YBR220C, PDB1, RRT2, MRPS5, RGD1, MIC12, MRPL27, YBR287W, BSD2, HBN1, AGP1, NFS1, GBP2,
RER1, MRPL32, CIT2, HSP30, ELO2, YCR043C, IMG1, ACL1, IMG2, AAD3, AAD4, MGT1, DLD2, PAR32, UGX2, TMA17, PHO2, PMT5, THI3, KNH1, SIT4, MRP10, FAD1, MRX9, RMD1,
GAL3, YDR010C, RAD28, MIX14, EHD3, RSM10, TPI1, PST1, YDR114C, MRX14, MRPL1, INO2, YDR124W, ECM18, SAC6, SWI5, EKI1, ENT5, STB3, RSM24, UBC1, MSS116, VPS64, MSC2, EBS1,
HTA1, ADK1, IVY1, MRPL7, PEX5, MSW1, CCC2, DON1, MTH1, MGP12, MHR1, IPK1, OMS1, MRPL35, MRPS28, HXT3, MRP1, TRR1, BCS1, MRP20, PDR15, SIZ1, YDR415C, SYF1, CYM1,
PPM1, MRPL28, YDR476C, DIG2, MZM1, RSM28, ITR1, LCD1, SAM2, GNP1, SDH7, YDR514C, SLF1, YEL073C, SIT1, PRB1, SDD1, RML2, UTR2, TIM9, UBC8, MIT1, PRO3, CHO1, YER034W,
PHM8, SAH1, RSM18, PET117, MOT2, ICP55, SER3, MET6, GLE2, COM2, OXA1, ADK2, PUG1, SNZ3, FET5, STE2, GAT1, MDJ1, YFH7, IRC7, ZRT1, HXK2, MTO1, MDM34, YPT32,
MIG2, POX1, CUP2, ARI1, AMS1, PEX14, RSM23, MET13, COQ8, SNF4, RMD9, LCL3, HNM1, MNP1, MRH4, PYC1, SDS23, COG7, PEX31, EAT1, DPC29, MSP1, GSC2, YGR035C, KSS1,
NQM1, RME1, FMP48, MCO32, MUP1, ERG25, COX18, VHT1, MRPL25, TOM20, MRP13, YGR111W, SHY1, FHN1, PHB1, THI4, NAT2, GPC1, CCM1, CYS4, PTI1, CHO2, MTR3, MRPS35, PSD2,
CRH1, FYV8, RSM27, GPI1, CCH1, PHO81, YHB1, MIC26, KEL2, CPD1, ENO1, GND2, MTM1, YOR1, ARN2, ARN1, SPO11, MRP4, TCD1, NEM1, TIM10, STP2, DIA4, ARG4, MAS2,
SLT2, YHR033W, PIH1, NEL1, PUT2, RRF1, NCP1, FSH1, HTD2, PPE1, MSR1, HXT1, HXT5, DMA1, COX23, LSM12, CIA2, EPT1, ECM14, YHR138C, SPS100, YHR140W, CHS7, MRPL6, CDC23,
CTR2, FMO1, STB5, GND1, COA1, PFK26, XBP1, FMC1, RSM25, AVT7, MAM33, SNP1, SYG1, MET30, BCY1, TIM44, BAR1, DOT5, AIM21, INA22, DAL1, YIR042C, REE1, NUC1, ATP12,
SET2, ERG20, FAR1, INO1, SNA3, DAS1, IDS2, TIM17, IRC9, YAK1, MDV1, SET4, PAM16, MRPL49, TPH3, VTC4, SUI2, MHO1, CAL4, TES1, PET191, SSC1, CYC1, OPI3, MOG1,
HOC1, MIR1, BNA2, RSM26, URA8, SOD1, ADO1, RSM7, ATP2, IBA57, XPT1, TIM8, HOM6, YJR149W, DOA1, STE6, MIA40, MST1, ASH1, FAS1, STE3, ZRT3, MRPL38, MRP49, TPK3,
PIR1, PIR3, RSM22, LTV1, MRPL31, CMC1, PMU1, PGM1, VPH2, KTI12, APE1, CYT2, SRX1, MDM35, PTM1, TFA1, TCD2, MAK11, URB1, ARC19, BYE1, MRP17, ECM9, YKR005C, MRPL13,
RSC4, TOF2, DID2, GAP1, MRS4, TRM2, OAF3, PAM17, VPS501, MRPL20, HSU1, PAU17, COX17, PSR2, SMF3, MLH2, MLO50, ERG3, MEF1, ALT1, XDJ1, GIS3, ICT1, YLR108C, AHP1,
YLR126C, ACE2, USB1, CKI1, PDC5, TIS11, ACS2, MAS1, UPS2, DPH5, TAG1, IDP2, PEX13, NCW2, MSS51, QRI5, HMX1, FRE1, COA4, CSC1, CQD2, HSP60, ECI1, YLR297W, YHC1,
ECM38, EXG1, HRI1, ATG39, MRPL15, TMA10, REC102, SGD1, CIS1, ORM2, LUG1, ARC18, ELO3, CSR1, NAM2, DUS4, VIP1, PUN1, VPS36, MRPL4, YML131W, COX14, ARG81, WAR1, YMD8,
AMD1, TSA1, YML6, MRPL39, ERG6, MIX17, MVP1, PLB2, YMR007W, PLB1, ANY1, MRPL3, FAR8, RSF1, MCM1, SAM37, MOT3, SDD2, RCO1, ADH3, YMR084W, YMR085W, PDL32, VBA1, YTA12,
EPO1, TIF34, AIM36, MME1, DDR48, MRPS17, SPG5, MRPL24, MGL2, DML1, ADG3, COA6, SAP30, PPA2, URA10, AEP2, RIT1, TDA1, DIA1, SNZ2, EGT2, ATP11, MCK1, MRPS18, BXI1,
MRPL10, ERG24, ALP1, ATX1, SIP3, FOL1, MRPL17, VPS75, LAP3, PDR16, PPN2, YNL208W, SPS19, YNL194C, CHS1, MRPL19, YNL184C, RHO5, MRPL22, PSD1, PGA1, NSG2, MFA2, MEP2, NAM9,
TOM22, CPT1, MRP35, TOM70, AVT4, MIC27, PHO23, RHO2, SWS2, MKS1, MSK1, TOM7, YIP3, IDH1, PBI2, HEF3, MRP7, ATO2, ATG3, LRO1, ACC1, TIM23, ARE2, ATP23, MRPL50,
MPP6, ABZ1, MRPS12, RSM19, ZRG17, MRX15, COQ2, YNR064C, AAD15, YOL162W, ZPS1, FRE7, GRE2, PEX11, GAS4, ALR1, HRP1, ZEO1, INO4, YOL107W, COQ3, MHF1, ATG34, SDH5, AIM39,
SMC5, MSE1, IFM1, CMK2, PLB3, TIR4, HSP10, TOM6, VHS3, YOR062C, YNG1, UFE1, ECM3, IDH2, MRPL23, ATG40, PDR5, PET123, HEM15, GSP2, TUF1, SPR1, MCA1, STE4, MGE1,
TPO4, RIM20, CAF20, YOR283W, HUA2, RDL2, YOR289W, COT1, FAA1, TYE7, MSC6, ALD4, GDH1, FIT2, FIT3, HSP33, HSP32, SAM3, PLC1, CUB1, APM1, YPL247C, SSO1, FAS2, FMP40,
LEA1, MF(ALPHA)1, RTC6, TRE1, MRPL40, COX10, OYE3, AIM44, PEP4, ISU1, MRP51, MSD1, ELP4, MSY1, EEB1, SSU1, YPL088W, YDC1, YPL068C, KTR6, OAZ1, DIG1, SSN3, SUV3, VTC3,
CTF19, IRC15, CHL1, PDH1, AIM45, YME1, GLN1, TIP41, MSF1, HOS1, YPR099C, MRPL51, RGC1, CTR1, TOM5, TAZ1, YPR148C, SUE1, CUR1, KRE6, GPH1, MRP2, OPT2, SGE1, CYC3,
SAW1, FUN26, EFB1, SRO77, MRP21, PRX1, CMC2, MRPL16, PIM1, LDB7, COQ1, GPI18, UGA2, FLR1, SCO2, CDS1, RKM3, SCO1, QDR3, TCM62, YBR053C, TSC3, NRG2, TEC1, YBR085C-A,
GWT1, IML2, MPM1, MRPL8, COA3, ZAP1, LOG1, TDH1, MTR4, UBX6, YBR219C, YER078W-A, DPI8, LSO1, LYS21, GIP2, DGR1, SNR35, YHR214C-D, YHR214C-E, YNCE0013W
